Fatty acid biosynthesis in Ruegeria pomeroyi (strain ATCC 700808 / DSM 15171 / DSS-3) (Silicibacter pomeroyi)

Class: Lipid metabolism

Member: Acyl carrier protein, gene acpP (SPO2274), UniProt Q5LR57
  Location: Cytoplasm
  Function: Carrier of the growing fatty acid chain in fatty acid biosynthesis.
  Evidence for the pathway: by sequence model
Member: Beta-ketoacyl-[acyl-carrier-protein] synthase III, gene fabH (SPO2494), UniProt Q5LQJ5, EC 2.3.1.180
  malonyl-[ACP] + acetyl-CoA + H(+) = 3-oxobutanoyl-[ACP] + CO2 + CoA [RHEA:12080]
  Location: Cytoplasm
  Function: Catalyzes the condensation reaction of fatty acid synthesis by the addition to an acyl acceptor of two carbons from malonyl-ACP. Catalyzes the first condensation reaction which initiates fatty acid synthesis and may therefore play a role in governing the total rate of fatty acid production. Possesses both acetoacetyl-ACP synthase and acetyl transacylase activities. Its substrate specificity determines the biosynthesis of branched-chain and/or straight-chain of fatty acids.
  Evidence for the pathway: by sequence model
